GSG1L (Homo sapiens): relations recorded in Comparative Toxicogenomics Database
Gene-to-gene relations here were derived automatically, often by joining two papers through a shared chemical. They need not mean that one gene acts on the other.

GSG1L is affected by 4,4'-sulfonyldiphenol [PMID 31601247]; Aflatoxin B2 alpha [PMID 30157460]; CGP 52608 [PMID 28238834]; S-(1,2-dichlorovinyl)-L-cysteine [PMID 35811015]; benzo[a]pyrene [PMID 27901495, 30157460]; benzo[e]pyrene [PMID 30157460]; fulvestrant [PMID 31601247]; lipopolysaccharide [PMID 35811015]; methapyrilene [PMID 30157460]; paracetamol [PMID 22230336]; rotenone [PMID 29955902]; valproic acid [PMID 29154799].
GSG1L is in a complex with RORA.